MSHA biogenesis protein MshI
KEGG ortholog K12279
Symbol: mshI

## Functional classification
* KEGG Orthology (KO) > Brite Hierarchies > Protein families: signaling and cellular processes > Secretion system
* Secretion system > Type II secretion system > MSHA pilus biogenesis protein

## References
* Hase CC et al. Genetic characterization of mannose-sensitive hemagglutinin (MSHA)-negative mutants of Vibrio cholerae derived by Tn5 mutagenesis. Gene 150:17-25 (1994) PMID:7959047
